# The Rz/Rz1 Spanin1 (Rz(1)) Family (TC 1.M.1)

Transporter Classification Database family. Class 1: Channels/Pores; subclass 1.M: .

Bacteriophage lambda has four adjacent genes, S, R, Rz and Rz1, dedicated to host cell lysis. S encodes the holin and antiholin and R encodes the endolysin while Rz1 and Rz are an outer membrane lipoprotein (Rz1) and a type II signal anchor protein (Rz). Together they comprise a spanin. The Rz-Rz1 complex spans the periplasm ane carries out the final step in the process of host lysis. Endolysin-mediated degradation of the cell wall is a prerequisite for conformational changes in the Rz-Rz1 complex leading to the juxtaposition and fusion of the two membranes. Fusion removes the last physical barrier to efficient release of progeny virions (Berry et al. 2008; Rajaure et al. 2015). The lambda Rz and Rz1 lysis genes are remarkable in that Rz1, encoding the outer membrane lipoprotein, is completely embedded in the +1 register within Rz, which itself encodes the inner membrane protein (Summer et al. 2007; Berry et al. 2012; Berry et al. 2008; Kongari et al. 2018). 1.M.1.1 - 5 are most similar to the lambda phage i_spanin, 1.M.1.6 - 10 are derived from mycobacterial and gordonial phages and are most similar to each other, and 1.M.1.11 - 13 are derived from proteobacteria and are most similar to each other. These proteins are i-spanins. Only 1.M.1.1.1, 1.M.1.1.2 and 1.M.1.1.4 include both spanins (i-spanin and o-spanin) of the system.